Gene cluster studied by experiment.
Organism: Streptobacillus moniliformis
Genome: NC_013515.1, 121344-139674
Loci: SMON_RS00575-SMON_RS00640 (Smon_0115-Smon_0128)
Evidence: enzyme activity assay, immunoblotting, ATPase assay
PMID: 28432302

Genes in order:

SMON_RS00570, 1-4 (+): transcription factor, LacI,DBD-SUPERFAMILY + 0036955
SMON_RS00575, 1-942 (+): signal transduction protein, PfkB
SMON_RS00580 (eda), 953-1600 (+): bifunctional 4-hydroxy-2-oxoglutarate aldolase/2-dehydro-3-deoxy-phosphogluconate aldolase
SMON_RS00585, 1649-3505 (+): CAZyme, PL8
SMON_RS00590 (kduD), 3519-4268 (+): 2-dehydro-3-deoxy-D-gluconate 5-dehydrogenase KduD
SMON_RS00595 (kduI), 4287-5123 (+): 5-dehydro-4-deoxy-D-glucuronate isomerase
SMON_RS00600 (ugpC), 5134-6234 (+): transporter, TC 3.A.1.1.6
SMON_RS00605, 6244-7140 (+): transporter, TC 3.A.1.1.10
SMON_RS00610, 7150-8028 (+): transporter, TC 3.A.1.1.10
SMON_RS00615, 8055-9572 (+): transporter, TC 3.A.1.1.10
SMON_RS00620, 9617-11413 (+): CAZyme, PL12_1
SMON_RS00625, 11410-13629 (+): CAZyme, PL8
SMON_RS00630, 13642-15045 (+): signal transduction protein, PglZ
SMON_RS00635, 15059-16243 (+): CAZyme, GH88
SMON_RS00640, 16253-18331 (+): hypothetical protein

This is glycosaminoglycan degradation locus of Streptobacillus moniliformis (PUL0009).